Organism: Homo sapiens
Modification: phosphorylation

Substrates and sites (the sources may list a subunit or partner of the modifying enzyme):
BAD: Ser75 [BEL-Large-Corpus, HPRD, PhosphoSite, REACH, RLIMS-P, SIGNOR, Sparser, phosphoELM; PMID 15849194, 19165420, 22096607, 23162742, 25632266]; Ser99 [HPRD, PhosphoSite, phosphoELM]; Ser118 [HPRD, PhosphoSite, SIGNOR, phosphoELM; PMID 17535812]
EEF1A2: Ser21 [PhosphoSite, REACH, SIGNOR; PMID 22378069, 26212729]
KLF10: Thr93 [PhosphoSite, REACH, RLIMS-P, SIGNOR, Sparser; PMID 23994618]
MAP2K1: Ser218 [BEL-Large-Corpus, HPRD, KEA, NCI-PID, PhosphoSite, REACH, RLIMS-P, SIGNOR, dbPTM, phosphoELM; PMID 10409742, 7731720, 8157000, 8394352, 8621729, 15466476, 7624324, 7873542, 7936666, 8131746, 94178255, 10327068, 10359597, 10567369, 10969079, 10976102, 11042690, 11136732, 11948414, 12695496, 12750173, 12876277, 12907640, 12920017, 1330321, 15342917, 15466214, 16129686, 16407412, 18799465, 19219045, 19541618, 23728975, 7898932, 7992057, 8090753, 8223433, 8248196, 8503013, 8607979, 8933152, 9032297]; Ser222 [HPRD, KEA, NCI-PID, PhosphoSite, REACH, RLIMS-P, SIGNOR, dbPTM, phosphoELM; PMID 15175348, 15466476, 17192257, 7624324, 7731720, 8039496, 8131746, 8157000, 8394352, 8621729, 94178255, 10327068, 10359597, 10567369, 10969079, 10976102, 11136732, 11948414, 12750173, 12876277, 12920017, 1330321, 15342917, 15466214, 16129686, 16407412, 18799465, 19219045, 19541618, 23728975, 27169363, 32471307, 7898932, 7992057, 8223433, 8248196, 8503013, 8607979, 8933152, 9032297]; Thr286 [HPRD, KEA, NCI-PID, PhosphoSite, phosphoELM; PMID 11684694, 18691976, 8157000]; Thr292 [HPRD, KEA, NCI-PID, PhosphoNetworks, PhosphoSite, phosphoELM; PMID 10567369, 12594221, 8157000, 9351825]; Thr386 [HPRD, KEA, NCI-PID, PhosphoSite, phosphoELM; PMID 18691976, 8157000, 10567369]
MAP2K2: Ser222 [NCI-PID, REACH, SIGNOR, dbPTM; PMID 10327068, 10567369, 10969079, 11136732, 11948414, 12750173, 12920017, 15342917, 15466214, 16129686, 18799465, 19219045, 19541618, 32471307, 7898932, 8157000, 8223433, 8607979, 8933152, 17116858, 18669648, 19369195]; Ser226 [NCI-PID, SIGNOR; PMID 10327068, 10567369, 10969079, 11136732, 11948414, 12750173, 12920017, 15342917, 15466214, 16129686, 18799465, 19219045, 19541618, 7898932, 8157000, 8223433, 8607979, 8933152]
MAPK1: Ser29 [HPRD, KEA, PhosphoSite; PMID 15664191]
MYC: Thr8 [PhosphoSite, dbPTM; PMID 9315742]
PPP1R12A: Thr696 [HPRD, PhosphoSite, phosphoELM]
[this protein]: Ser259 [HPRD, PhosphoSite, REACH, phosphoELM; PMID 25953926, 26442853]; Thr268 [HPRD, KEA, SIGNOR; PMID 8349614]; Ser338 [HPRD, PhosphoSite, REACH, RLIMS-P, Reactome, Sparser, phosphoELM; PMID 11971957, 18775988, 21926268, 26442853]; Ser359 [PhosphoSite]; Ser621 [HPRD, KEA, PhosphoSite, RLIMS-P, SIGNOR, phosphoELM; PMID 11971957, 19007248, 19651622, 20068231, 20166139, 9091312, 9710607, 15664191, 18922468, 19595761, 26295714, 27003818, 8816453]

Enzyme: RAF1
Protein name: RAF proto-oncogene serine/threonine-protein kinase